Pathway figure: Proposed molecular effects of fucoxanthin through modulation of genes and proteins of the PI3K-AKT signaling pathway in TNF-Alpha-stimulated MDA-MB-231 and MDA-MB-468 cells
Paper: The Anticancer Effects of Marine Carotenoid Fucoxanthin through Phosphatidylinositol 3-Kinase (PI3K)-AKT Signaling on Triple-Negative Breast Cancer Cells. Shade’ A. Ahmed, et al. Molecules. 2024 Jan;29(1). PMC10779870, F13
Possible Homo sapiens genes, matched automatically to the figure's text: PDK2, FOXO1, ELK1, RASA1, HRAS, PTK2, EIF4EBP1, RHOA, TIRAP, IRS1, MAPK3, EIF4B

Caption: Proposed molecular effects of fucoxanthin through modulation of genes and proteins of the PI3K-AKT signaling pathway in TNF-α-stimulated MDA-MB-231 and MDA-MB-468 cells. The black arrow shows that fucoxanthin modulated the PI3K-AKT signaling pathway genes in MDA-MB-231 and MDA-MB-468 cells. Red arrows indicate inhibition by fucoxanthin, and green arrows show activation by fucoxanthin. The graph was created utilizing Microsoft PowerPoint version 1808
